Organism: Homo sapiens

## Subunits
Chromodomain-helicase-DNA-binding protein 3 (CHD3, UniProt Q12873), EC 3.6.4.12. Component of the histone deacetylase NuRD complex which participates in the remodeling of chromatin by deacetylating histones. Required for anchoring centrosomal pericentrin in both interphase and mitosis, for spindle organization and centrosome integrity.
Histone deacetylase 2 (HDAC2, UniProt Q92769), EC 3.5.1.98. Forms transcriptional repressor complexes by associating with MAD, SIN3, YY1 and N-COR. Interacts in the late S-phase of DNA-replication with DNMT1 in the other transcriptional repressor complex composed of DNMT1, DMAP1, PCNA, CAF1. Deacetylates TSHZ3 and regulates its transcriptional repressor activity
Methyl-CpG-binding domain protein 3 (MBD3, UniProt O95983). Acts as transcriptional repressor and plays a role in gene silencing. Does not bind to DNA by itself (PubMed:12124384). Binds to DNA with a preference for sites containing methylated CpG dinucleotides (in vitro). Binds to a lesser degree DNA containing unmethylated CpG dinucleotides (PubMed:24307175). Recruits histone deacetylases and DNA methyltransferases.
Metastasis-associated protein MTA2 (MTA2, UniProt O94776). May be involved in the regulation of gene expression as repressor and activator. The repression might be related to covalent modification of histone proteins.
Histone-binding protein RBBP4 (RBBP4, UniProt Q09028). Core histone-binding subunit that may target chromatin assembly factors, chromatin remodeling factors and histone deacetylases to their histone substrates in a manner that is regulated by nucleosomal DNA. Component of several complexes which regulate chromatin metabolism. These include the chromatin assembly factor 1 (CAF-1) complex, which is required for chromatin assembly following DNA replication and DNA repair; the core histone deacetylase (HDAC) complex, which promotes histone deacetylation and consequent transcriptional repression; the nucleosome remodeling and histone deacetylase complex (the NuRD complex), which promotes transcriptional repression by histone deacetylation and nucleosome remodeling; the PRC2/EED-EZH2 complex, which promotes repression of homeotic genes during development; and the NURF (nucleosome remodeling factor) complex.
Histone-binding protein RBBP7 (RBBP7, UniProt Q16576). Core histone-binding subunit that may target chromatin remodeling factors, histone acetyltransferases and histone deacetylases to their histone substrates in a manner that is regulated by nucleosomal DNA. Component of several complexes which regulate chromatin metabolism. These include the type B histone acetyltransferase (HAT) complex, which is required for chromatin assembly following DNA replication; the core histone deacetylase (HDAC) complex, which promotes histone deacetylation and consequent transcriptional repression; the nucleosome remodeling and histone deacetylase complex (the NuRD complex), which promotes transcriptional repression by histone deacetylation and nucleosome remodeling; and the PRC2/EED-EZH2 complex, which promotes repression of homeotic genes during development; and the NURF (nucleosome remodeling factor) complex.

Enzyme or complex: HDAC2-asscociated core complex